Reaction catalysed:
- (1R,6S)-1,6-dihydroxycyclohexa-2,4-diene-1-carboxylate + NAD(+) = catechol + CO2 + NADH
Rhea reactions: (1R,6S)-1,6-dihydroxycyclohexa-2,4-diene-1-carboxylate + NAD(+) = catechol + CO2 + NADH (RHEA:11560)
Pathways recorded on its proteins:
- Aromatic compound metabolism; benzoate degradation via hydroxylation; catechol from benzoate (2)

Swiss-Prot proteins (2 in 2 organisms):
- Acinetobacter baylyi (strain ATCC 33305 / BD413 / ADP1): benD (P07772)
- Pseudomonas putida (Arthrobacter siderocapsulatus): xylL (P23102)

This is EC 1.3.1.25, 1,6-dihydroxycyclohexa-2,4-diene-1-carboxylate dehydrogenase.
Other names: 2-hydro-1,2-dihydroxybenzoate dehydrogenase; 3,5-cyclohexadiene-1,2-diol-1-carboxylate dehydrogenase; 3,5-cyclohexadiene-1,2-diol-1-carboxylic acid dehydrogenase; cis-1,2-dihydroxycyclohexa-3,5-diene-1-carboxylate:NAD(+) oxidoreductase; cis-1,2-dihydroxycyclohexa-3,5-diene-1-carboxylate dehydrogenase; DHB dehydrogenase; DHBDH; dihydrodihydroxybenzoate dehydrogenase
Class: Oxidoreductases (EC 1.-.-.-) > Acting on the CH-CH group of donors (EC 1.3.-.-) > With NAD(+) or NADP(+) as acceptor (EC 1.3.1.-)
